# The BCL2/Adenovirus E1B-interacting Protein 3 (BNip3) Family (TC 1.A.20)

Transporter Classification Database family. Class 1: Channels/Pores; subclass 1.A: α-Type Channels. 5 transport systems.

1.A.20.1.1  BNip3 channel-forming protein (Bocharov et al., 2007). It is an apoptosis-inducing protein that can overcome BCL2 suppression and may play a role in repartitioning calcium between the two major intracellular calcium stores in association with BCL2 (Ghavami et al. 2010). It is also involved in mitochondrial quality control via its interaction with SPATA18/MIEAP: in response to mitochondrial damage, it participates in mitochondrial protein catabolic process (also named MALM) leading to the degradation of damaged proteins inside mitochondria. The physical interaction of SPATA18/MIEAP, BNIP3 and BNIP3L/NIX at the mitochondrial outer membrane regulates the opening of a pore in the mitochondrial double membrane in order to mediate the translocation of lysosomal proteins from the cytoplasm to the mitochondrial matrix (Nakamura et al. 2012). Platinum-based combination chemotherapy triggers cancer cell death through induction of BNIP3 and ROS, but not autophagy (Chung et al. 2020).
Example: BNip3 of Homo sapiens (Q12983) [Animals]
Substrates: molecule
Protein: BNIP3 (Q12983) - BCL2/adenovirus E1B 19 kDa protein-interacting protein 3 - Homo sapiens (Human) - 1 TMS - Mitochondrion membrane / Single-pass membrane protein
Structures: 2J5D, 2KA1, 2KA2
OMIM: 603293
PMIDs: 7954800, 9396766, 15164054, 15489334, 10381623, 19007248
Pfam: PF06553

1.A.20.1.2  NIP3L (NIP3-like protein X; Adenovirus E1B 19kDa-binding protein B5).
Example: NIP3L of Homo sapiens (O60238) [Animals]
Substrates: molecule
Protein: BNIP3L (O60238) - BCL2/adenovirus E1B 19 kDa protein-interacting protein 3-like - Homo sapiens (Human) - 1 TMS - Nucleus envelope / Single-pass membrane protein
OMIM: 605368
PMIDs: 9523198, 9867803, 10381623, 12663450, 17974005, 15489334, 12606722, 17081983
Pfam: PF06553

1.A.20.1.3  BCL2/adenovirus E1B 19 kDa protein-interacting protein 3 homologue of 215 aas and 1 C-terminal TMS.
Example: BCL2 of Aquila chrysaetos canadensis
Substrates: molecule
Protein: XP_011598515 - XP_011598515.1 PREDICTED: BCL2/adenovirus E1B 19 kDa protein-interacting protein 3-like - Aquila chrysaetos canadensis - 1 TMS

1.A.20.2.1  BCL2/Adenovirus E1B interacting protein, NIP3
Example: NIP3 of Caenorhabditis elegans (Q09969) [Animals]
Substrates: molecule
Protein: dct-1 (Q09969) - NIP3 homolog - Caenorhabditis elegans - 1 TMS - Mitochondrion membrane / Single-pass membrane protein
PMIDs: 9824163, 11114722, 9851916, 16380712, 17934462
Pfam: PF06553

1.A.20.2.2  NIP2-like protein of 195 aas and 1 C-terminal TMS
Example: NIP3 of Trichinella spiralis (Trichina worm)
Substrates: molecule
Protein: E5S402 - NIP3-like protein - Trichinella spiralis (Trichina worm)